Pathway figure: Antigen presentation pathway altered in disease
Paper: Mapping similarities in mTOR pathway perturbations in mouse lupus nephritis models and human lupus nephritis. Padmalatha S Reddy, et al. Arthritis Res Ther. 2008;10(6):R127-R127. PMC2656226, F7

Caption: Antigen presentation pathway altered in disease. Expression of components of the antigen presentation pathway in nephritis compared with asymptomatic tissue. Green colour indicates higher level of expression in disease. The names of the genes are in "nodes". The shape of the nodes is related to gene function/family membership. The lines between the nodes represent the connectivity between genes. Solid lines indicate direct protein-protein interactions. Dotted lines represent indirect interactions.
